Curated chemical-gene interactions, Comparative Toxicogenomics Database
Organism: Mus musculus

The compound results in increased expression of protein:
- Ighv1-9, Il21, Il6 (PMID 33632240)
- Il12b (PMID 15187114)
- Sdc1 (PMID 20348231)

The compound results in increased expression of mRNA:
- Il10, Stat3, Tnf (PMID 17238832)
- Ifnb1 (PMID 24600036)

The compound results in increased secretion of protein:
- Il6, Tnf (PMID 22916010)
- Ifnb1 (PMID 24600036)
- Ifnl2 (PMID 37611859)

The compound results in increased activity of protein:
- Tlr7, Tlr8 (PMID 25780039)

The compound results in increased degradation of protein:
- Appl1 (PMID 25780039)

The compound binds to protein:
- Tlr7 (PMID 15851485)

Interactions in context:
- benzyloxycarbonylleucyl-leucyl-leucine aldehyde inhibits the reaction [the compound results in increased degradation of APPL1 protein] (PMID 25780039)
- the compound results in increased phosphorylation of and results in increased degradation of CHUK protein (PMID 28924041)
- apilimod inhibits the reaction [the compound results in increased expression of IFNB1 mRNA] (PMID 24600036)
- apilimod inhibits the reaction [the compound results in increased secretion of IFNB1 protein] (PMID 24600036)
- [the compound co-treated with Lipopolysaccharides] results in increased expression of IFNB1 mRNA (PMID 15851485)
- the compound inhibits the reaction [[IFNG protein co-treated with Lipopolysaccharides] results in increased secretion of IL12B protein] (PMID 23890009)
- Diethylhexyl Phthalate promotes the reaction [the compound results in increased secretion of IFNL2 protein] (PMID 37611859)
- Niclosamide inhibits the reaction [the compound results in increased expression of IGHV1-9 protein] (PMID 33632240)
- MYD88 gene mutant form inhibits the reaction [the compound results in increased expression of IL10 protein] (PMID 17238832)
- the compound results in increased expression of and results in increased secretion of IL10 protein (PMID 17238832)
- [the compound co-treated with Lipopolysaccharides] results in increased secretion of [IL12A protein binds to IL12B protein] (PMID 15851485)
- Simvastatin promotes the reaction [the compound results in increased expression of IL12B protein] (PMID 15187114)
- PML protein promotes the reaction [[the compound co-treated with Adenosine Triphosphate] results in increased expression of IL1B protein] (PMID 23430110)
- the compound promotes the reaction [deoxynivalenol results in increased expression of IL1B mRNA] (PMID 16687389)
- Niclosamide inhibits the reaction [the compound results in increased expression of IL21 protein] (PMID 33632240)
- LGMN gene mutant form inhibits the reaction [the compound results in increased secretion of IL6 protein] (PMID 22916010)
- Niclosamide inhibits the reaction [the compound results in increased expression of IL6 protein] (PMID 33632240)
- the compound promotes the reaction [deoxynivalenol results in increased expression of IL6 mRNA] (PMID 16687389)
- LGMN gene mutant form inhibits the reaction [the compound results in increased secretion of TNF protein] (PMID 22916010)
- Tetrachlorodibenzodioxin inhibits the reaction [the compound results in increased expression of SDC1 protein] (PMID 20348231)
- the compound promotes the reaction [deoxynivalenol results in increased expression of TNF mRNA] (PMID 16687389)

Effects on cell and tissue processes:
- Niclosamide inhibits the reaction [the compound affects B cell homeostasis], in Spleen (PMID 33632240)
- the compound affects B cell homeostasis, in Spleen (PMID 33632240)
- the compound results in increased positive regulation of NIK/NF-kappaB signaling, in Bone Marrow, Macrophages, Cells, Cultured (PMID 28924041)
- [the compound results in increased positive regulation of NIK/NF-kappaB signaling] which affects the localization of RELA protein, in Bone Marrow, Macrophages, Cells, Cultured (PMID 28924041)
- IRAK4 gene mutant form inhibits the reaction [the compound results in increased positive regulation of protein import into nucleus], in Bone Marrow, Macrophages, Cells, Cultured (PMID 28924041)
- IRAK4 gene mutant form inhibits the reaction [[the compound results in increased positive regulation of protein import into nucleus] which affects the localization of IRF5 protein], in Bone Marrow, Macrophages, Cells, Cultured (PMID 28924041)
- the compound results in increased positive regulation of protein import into nucleus, in Bone Marrow, Macrophages, Cells, Cultured (PMID 28924041)
- [the compound results in increased positive regulation of protein import into nucleus] which affects the localization of IRF5 protein, in Bone Marrow, Macrophages, Cells, Cultured (PMID 28924041)
- Niclosamide inhibits the reaction [the compound affects T cell homeostasis], in Spleen (PMID 33632240)
- the compound affects T cell homeostasis, in Spleen (PMID 33632240)

Compound: resiquimod (MeSH C402365)
